L-valine biosynthesis in Vibrio cholerae serotype O1 (strain ATCC 39541 / Classical Ogawa 395 / O395)

Class: Amino-acid biosynthesis

Sub-pathway: L-valine from pyruvate
Step 2 of 4: Ketol-acid reductoisomerase (NADP(+)), gene ilvC (VC0395_A2550), UniProt A5F449, EC 1.1.1.86
  (2R)-2,3-dihydroxy-3-methylbutanoate + NADP(+) = (2S)-2-acetolactate + NADPH + H(+) [RHEA:22068]
  (2R,3R)-2,3-dihydroxy-3-methylpentanoate + NADP(+) = (S)-2-ethyl-2-hydroxy-3-oxobutanoate + NADPH + H(+) [RHEA:13493]
  Cofactors: Mg(2+)
  Evidence for the pathway: by sequence model
Step 3 of 4: Dihydroxy-acid dehydratase, gene ilvD (VC0395_A2491), UniProt A5F497, EC 4.2.1.9
  (2R)-2,3-dihydroxy-3-methylbutanoate => 3-methyl-2-oxobutanoate + H2O [RHEA:24809]
  (2R,3R)-2,3-dihydroxy-3-methylpentanoate => (S)-3-methyl-2-oxopentanoate + H2O [RHEA:27694]
  Cofactors: [2Fe-2S] cluster, Mg(2+)
  Function: Functions in the biosynthesis of branched-chain amino acids. Catalyzes the dehydration of (2R,3R)-2,3-dihydroxy-3-methylpentanoate (2,3-dihydroxy-3-methylvalerate) into 2-oxo-3-methylpentanoate (2-oxo-3-methylvalerate) and of (2R)-2,3-dihydroxy-3-methylbutanoate (2,3-dihydroxyisovalerate) into 2-oxo-3-methylbutanoate (2-oxoisovalerate), the penultimate precursor to L-isoleucine and L-valine, respectively.
  Evidence for the pathway: by sequence model
